Pathway figure: Regulation of the onset of flower formation by auxin
Paper: AINTEGUMENTA and AINTEGUMENTA-LIKE6/PLETHORA3 Induce LEAFY Expression in Response to Auxin to Promote the Onset of Flower Formation in Arabidopsis. Nobutoshi Yamaguchi, et al. Plant Physiol. 2016 Jan;170(1):283-293. PMC4704571, F6

Caption: Regulation of the onset of flower formation by auxin. A, Model of the onset of flower formation by auxin. The auxin-activated ARF5/MP transcription factor directly activates LFY. Likewise, ANT and AIL6/PLT3 directly induce LFY upon auxin sensing to promote the switch to flower formation. ANT/AIL6 and MP act in parallel pathways. This suggests the presence of a MP independent pathway for ANT/AIL6 induction by auxin. B, Model of flower primordium initiation by auxin. Subsequent to the switch to flower formation, which happens once in the lifecycle of monocarpic plants, both ANT/AIL6 and LFY promote initiation of primordia. See text for additional details.
